Organism: Homo sapiens
Type: enzyme
EC: 3.1.1.-, 3.1.1.71
Location: Membrane; Microsome; Single-pass type II membrane protein (Probable)
General function: Involved in hydrolase activity
Specific function: Hydrolyzes 2-acetyl monoalkylglycerol ether, the penultimate precursor of the pathway for de novo synthesis of platelet-activating factor. May be responsible for cholesterol ester hydrolysis in macrophages, thereby contributing to the development of atherosclerosis. Also involved in organ detoxification by hydrolyzing exogenous organophosphorus compounds. May contribute to cancer pathogenesis by promoting tumor cell migration
Domains: Abhydrolase_3 (PF07859)

## Associated metabolites
CE(18:2(9Z,12Z)); CE(16:1(9Z)); CE(16:0); CE(18:1(9Z)); CE(12:0); CE(5:0); CE(10:0); CE(18:1(11Z)); CE(20:1(11Z)); CE(14:0); CE(20:4(5Z,8Z,11Z,14Z)); CE(22:0); CE(24:1(15Z)); CE(22:4(7Z,10Z,13Z,16Z)); CE(20:5(5Z,8Z,11Z,14Z,17Z)); CE(22:6(4Z,7Z,10Z,13Z,16Z,19Z)); CE(20:2(6Z,9Z)); CE(20:3(8Z,11Z,14Z)); CE(22:2(13Z,16Z)); CE(19:0); CE(20:0); CE(14:1(9Z)); CE(18:0); CE(18:3(6Z,9Z,12Z)); CE(18:3(9Z,12Z,15Z)); CE(20:4(8Z,11Z,14Z,17Z)); CE(22:1(13Z)); CE(20:3(5Z,8Z,11Z)); CE(22:5(4Z,7Z,10Z,13Z,16Z)); CE(22:5(7Z,10Z,13Z,16Z,19Z)); CE(24:0)

## Gene Ontology
Component: integral to membrane; intrinsic to membrane; membrane part; cell part
Function: carboxylesterase activity; hydrolase activity; catalytic activity; hydrolase activity, acting on ester bonds
Process: metabolic process

## References
PMID 19159218, PMID 14702039, PMID 15489334, PMID 10718198, PMID 12149457, PMID 17052608, PMID 18782767

Protein: Neutral cholesterol ester hydrolase 1 (gene NCEH1, UniProt Q6PIU2, HMDBP10944, locus 3q26.31); also called Arylacetamide deacetylase-like 1, NCEH